TRAF3IP3 (TRAF3 interacting protein 3)
Signalling relations curated in SPIKE. Organism: Homo sapiens.

Interacts with: STK24 (IP) [PMID 18782753]; STRN3 (IP) [PMID 18782753]; MOB4 (IP) [PMID 18782753]; BCL6 (Y2H) [PMID 17145710]; STRIP1 (IP) [PMID 18782753]; SIKE1 (IP) [PMID 18782753]